Regulon: MhqR regulon
Species: Bacillus subtilis subsp. subtilis str. 168
Database: RegPrecise 3
Biological process: 2-Methylhydroquinone and catechol resistance
Regulator family: MarR
Regulator locus tag: BSU13670
Regulog: MhqR - Bacillales
Regulator type: Transcription factor
Regulation mode: repressor
Size: 7 genes in 4 operons
Method: comparative genomics reconstruction; positions are relative to the first gene's start codon

Regulated operons:
- azoR2. Site: AATCTTTAATTCGAGATG at -139 (score 5.5). Genes: azoR2 (BSU33540): FMN-dependent NADH-azoreductase.
- mhqA. Site: TATCTCGAAATCGAGATA at -40 (score 6.6). Genes: mhqA (BSU12870): Lactoylglutathione lyase.
- mhqE-mhqD. Site: TATCTTGAAATCGAGATA at -33 (score 6.4). Genes: mhqE (BSU19570): Glyoxalase/bleomycin resistance protein/dioxygenase; mhqD (BSU19560): Carboxylesterase (EC 3.1.1.1).
- mhqN-mhqO-mhqP. Sites: TATCTCATATTCAAGATA at -163 (score 5.4); TATCTCGAATTCGAGATA at -35 (score 6.8). Genes: mhqN (BSU05480): Oxygen-insensitive NAD(P)H nitroreductase (EC 1.-.-.-) / Dihydropteridine reductase (EC 1.5.1.34); mhqO (BSU05490): Lactoylglutathione lyase; mhqP (BSU05500): Putative membrane bound oxidoreductase.
